Pathway figure: Summary of the modes of action of selected small molecules that modulate morphogenesis in Candida albicans
Paper: Modulation of Morphogenesis in Candida albicans by Various Small Molecules . Julie Shareck, et al. Eukaryot Cell. 2011 Aug;10(8):1004-1012. PMC3165445, Fig. 1

Caption: Summary of the modes of action of selected small molecules that modulate morphogenesis in Candida albicans. (A) Several small molecules, including farnesol (FOH), conjugated linoleic acid (CLA), rapamycin (Rapa), geldanamycin (GdA), mucin, diclofenac sodium, 1,4-diamino-2-butanone (DAB), hydroxyurea (HU), propranolol, and bathophenanthrolene disulfonic acid (BPS), modulate morphogenesis by targeting the Ras1p-cAMP-PKA signaling pathway and its downstream effectors. Notably, both CLA and GdA modulate morphogenesis independently of Efg1p. Extended CRIB (eCRIB) peptides interrupt the binding of the GTPase Cdc42p to its effectors Cst20p and Cla4p, and thus prevent the activation of the MAP kinase (MAPK) pathway. (B) Farnesol and CLA block the downregulation of TUP1 and NRG1 expression. In contrast, rapamycin induces the downregulation of both repressors by inhibiting TOR. (C) Trichostatin A (TSA) induces filamentation by relieving the Set3C-mediated repression of Efg1p-dependent transcription. TSA may also reduce EFG1 transcript levels (see text for details). HSGs, hypha-specific genes.
